GDP-Man:Man3GlcNAc2-PP-dolichol alpha-1,2-mannosyltransferase
Rhea reaction RHEA:29523

Enzyme classification: EC 2.4.1.131, GDP-Man:Man3GlcNAc2-PP-dolichol alpha-1,2-mannosyltransferase
Equation: an alpha-D-Man-(1->3)-[alpha-D-Man-(1->6)]-beta-D-Man-(1->4)-beta-D-GlcNAc-(1->4)-alpha-D-GlcNAc-diphospho-di-trans,poly-cis-dolichol + 2 GDP-alpha-D-mannose = an alpha-D-Man-(1->2)-alpha-D-Man-(1->2)-alpha-D-Man-(1->3)-[alpha-D-Man-(1->6)]-beta-D-Man-(1->4)-beta-D-GlcNAc-(1->4)-alpha-D-GlcNAc-diphospho-di-trans,poly-cis-dolichol + 2 GDP + 2 H(+)
Left side:
- an alpha-D-Man-(1->3)-[alpha-D-Man-(1->6)]-beta-D-Man-(1->4)-beta-D-GlcNAc-(1->4)-alpha-D-GlcNAc-diphospho-di-trans,poly-cis-dolichol: POLYMER:19515; formula C54H92N2O32P2(C5H8)n-1, charge (-2)(0)n-1; polymer of CHEBI:132511
- 2 x GDP-alpha-D-mannose [GDP-α-D-mannose(2−)]: CHEBI:57527; formula C16H23N5O16P2, charge -2; SMILES Nc1nc2c(ncn2[C@@H]2O[C@H](COP(=O)([O-])OP(=O)([O-])O[C@H]3O[C@H](CO)[C@@H](O)[C@H](O)[C@@H]3O)[C@@H](O)[C@H]2O)c(=O)[nH]1
Right side:
- an alpha-D-Man-(1->2)-alpha-D-Man-(1->2)-alpha-D-Man-(1->3)-[alpha-D-Man-(1->6)]-beta-D-Man-(1->4)-beta-D-GlcNAc-(1->4)-alpha-D-GlcNAc-diphospho-di-trans,poly-cis-dolichol: POLYMER:19516; formula C66H112N2O42P2(C5H8)n-1, charge (-2)(0)n-1; polymer of CHEBI:132515
- 2 x GDP [GDP(3−)]: CHEBI:58189; formula C10H12N5O11P2, charge -3; SMILES Nc1nc2c(ncn2[C@@H]2O[C@H](COP(=O)([O-])OP(=O)([O-])[O-])[C@@H](O)[C@H]2O)c(=O)[nH]1
- 2 x H(+) [hydron]: CHEBI:15378; formula H, charge 1; SMILES [H+]
Status: approved, chemically balanced.
Gene Ontology function: GO:0004377 GDP-Man:Man(3)GlcNAc(2)-PP-Dol alpha-1,2-mannosyltransferase activity
Cross-references: MetaCyc RXN-5464; KEGG R06127

Enzymes curated in Swiss-Prot (18 proteins, 18 organisms):
- Arabidopsis thaliana (Mouse-ear cress): ALG11, GDP-Man:Man(3)GlcNAc(2)-PP-Dol alpha-1,2-mannosyltransferase (Q9XEE9; physiological direction left-to-right; experimental; PMID:19732381)
- Homo sapiens (Human): ALG11, GDP-Man:Man(3)GlcNAc(2)-PP-Dol alpha-1,2-mannosyltransferase (Q2TAA5; physiological direction left-to-right; experimental; PMID:20080937)
- Saccharomyces cerevisiae (strain ATCC 204508 / S288c) (Baker's yeast): ALG11, GDP-Man:Man(3)GlcNAc(2)-PP-Dol alpha-1,2-mannosyltransferase (P53954; physiological direction left-to-right; experimental; PMID:16878994, PMID:19929855, PMID:11278778)
- Schizosaccharomyces pombe (strain 972 / ATCC 24843) (Fission yeast): alg11, GDP-Man:Man(3)GlcNAc(2)-PP-Dol alpha-1,2-mannosyltransferase (O74878; physiological direction left-to-right; experimental; PMID:11015724)
- Caenorhabditis elegans: algn-11, GDP-Man:Man(3)GlcNAc(2)-PP-Dol alpha-1,2-mannosyltransferase (P53993; physiological direction left-to-right; by similarity)
- Candida albicans (strain SC5314 / ATCC MYA-2876) (Yeast): ALG11, GDP-Man:Man(3)GlcNAc(2)-PP-Dol alpha-1,2-mannosyltransferase (Q59S72; physiological direction left-to-right; by similarity)
- Candida glabrata (strain ATCC 2001 / BCRC 20586 / JCM 3761 / NBRC 0622 / NRRL Y-65 / CBS 138) (Yeast) (Nakaseomyces glabratus): ALG11, GDP-Man:Man(3)GlcNAc(2)-PP-Dol alpha-1,2-mannosyltransferase (Q6FWD1; physiological direction left-to-right; by similarity)
- Danio rerio (Zebrafish) (Brachydanio rerio): alg11, GDP-Man:Man(3)GlcNAc(2)-PP-Dol alpha-1,2-mannosyltransferase (Q7ZW24; physiological direction left-to-right; by similarity)
- Debaryomyces hansenii (strain ATCC 36239 / CBS 767 / BCRC 21394 / JCM 1990 / NBRC 0083 / IGC 2968) (Yeast) (Torulaspora hansenii): ALG11, GDP-Man:Man(3)GlcNAc(2)-PP-Dol alpha-1,2-mannosyltransferase (Q6BVB2; physiological direction left-to-right; by similarity)
- Dictyostelium discoideum (Social amoeba): alg11, GDP-Man:Man(3)GlcNAc(2)-PP-Dol alpha-1,2-mannosyltransferase (Q54DM9; physiological direction left-to-right; by similarity)
- Eremothecium gossypii (strain ATCC 10895 / CBS 109.51 / FGSC 9923 / NRRL Y-1056) (Yeast) (Ashbya gossypii): ALG11, GDP-Man:Man(3)GlcNAc(2)-PP-Dol alpha-1,2-mannosyltransferase (Q75B12; physiological direction left-to-right; by similarity)
- Kluyveromyces lactis (strain ATCC 8585 / CBS 2359 / DSM 70799 / NBRC 1267 / NRRL Y-1140 / WM37) (Yeast) (Candida sphaerica): ALG11, GDP-Man:Man(3)GlcNAc(2)-PP-Dol alpha-1,2-mannosyltransferase (Q6CLD6; physiological direction left-to-right; by similarity)
- Mus musculus (Mouse): Alg11, GDP-Man:Man(3)GlcNAc(2)-PP-Dol alpha-1,2-mannosyltransferase (Q3TZM9; physiological direction left-to-right; by similarity)
- Neurospora crassa (strain ATCC 24698 / 74-OR23-1A / CBS 708.71 / DSM 1257 / FGSC 987): alg-11, GDP-Man:Man(3)GlcNAc(2)-PP-Dol alpha-1,2-mannosyltransferase (Q8X092; physiological direction left-to-right; by similarity)
- Pongo abelii (Sumatran orangutan) (Pongo pygmaeus abelii): ALG11, GDP-Man:Man(3)GlcNAc(2)-PP-Dol alpha-1,2-mannosyltransferase (Q5R7Z6; physiological direction left-to-right; by similarity)
- Xenopus laevis (African clawed frog): alg11, GDP-Man:Man(3)GlcNAc(2)-PP-Dol alpha-1,2-mannosyltransferase (Q08B22; physiological direction left-to-right; by similarity)
- Xenopus tropicalis (Western clawed frog) (Silurana tropicalis): alg11, GDP-Man:Man(3)GlcNAc(2)-PP-Dol alpha-1,2-mannosyltransferase (Q6P312; physiological direction left-to-right; by similarity)
- Yarrowia lipolytica (strain CLIB 122 / E 150) (Yeast) (Candida lipolytica): ALG11, GDP-Man:Man(3)GlcNAc(2)-PP-Dol alpha-1,2-mannosyltransferase (Q6C9T3; physiological direction left-to-right; by similarity)

Literature: PMID:19732381, PMID:6154707, PMID:20080937, PMID:16878994, PMID:19929855
